carboxyspermidine (cpd40206) in ModelSEED biochemistry

formula C8H21N3O2, charge 2; SMILES [NH3+]CCCC[NH2+]CC[C@H]([NH3+])C(=O)[O-]; InChIKey ICLFWLHIBPQMFT-ZETCQYMHSA-P

Synonyms: (2S)-2-ammonio-5-[(3-ammoniopropyl)ammonio]pentanoate; (2S)-2-azaniumyl-5-[(3-azaniumylpropyl)azaniumyl]pentanoate

ChEBI 65072

Formed in:
- NADPH + H+ + Putrescine + L-Aspartate4-semialdehyde => H2O + NADP + carboxyspermidine (rxn50267)
Consumed in:
- H+ + carboxyspermidine => CO2 + Spermidine (rxn50265)